Pathway figure: CBD blocks the IL-1B/IL-1RI/Beta-catenin pathway and induces an epithelial phenotype
Paper: CBD Reverts the Mesenchymal Invasive Phenotype of Breast Cancer Cells Induced by the Inflammatory Cytokine IL-1β. Lázaro García-Morales, et al. Int J Mol Sci. 2020 Apr;21(7):2429. PMC7177247, F8
Automatic matches of the figure's words to Homo sapiens gene names (unchecked): RAC1, CDH1, BIRC3, ID1

Caption: CBD blocks the IL-1β/IL-1RI/β-catenin pathway and induces an epithelial phenotype. A hypothetical model of CBD blockage of the IL-1β-activated signaling pathway that leads into a malignant phenotype is represented by the black pathway. CBD binding to its receptor CB1 induces AKT activation and blocks the translocation of β-catenin into the nucleus. CBD also decreases the expression of malignant markers such as ∆NP63α isoform, BIRC3, and ID1 (blue pathway). CBD increased epithelial marker E-cadherin and its associated β-catenin in the adherens junction resulting in cells with an epithelial phenotype.
